Mechanotransduction-induced SPP1 expression
Hemodynamics and matrix stiffness shape the pathogenicity of SPP1+ macrophages. Hongjiu Zhang, et al. Front Immunol. 2026 May 29;17(NA). PMC13260154, F3

Mechanism of mechanotransduction-induced SPP1 expression. ECM stiffness activates integrins and PIEZO1, triggering the RhoA/ROCK pathway. This results in actomyosin contraction that physically stretches the nucleus, allowing YAP/TAZ to enter through dilated nuclear pores. Inside, YAP/TAZ works with TEAD and HIF-1α to upregulate SPP1 transcription, promoting macrophage accumulation in plaques. (Created with BioGDP.com)

Possible Homo sapiens genes, matched automatically to the figure's text: RHOA, PIEZO1, SPP1
